# alpha,alpha-trehalase
KEGG ortholog K22934
EC: 3.2.1.28

[Reactions catalysed]
alpha,alpha-Trehalose + H2O <=> 2 D-Glucose (R00010)

[Pathways]
Starch and sucrose metabolism (map00500)
Metabolic pathways (map01100)
Biosynthesis of secondary metabolites (map01110)

[Functional classification]
Enzymes > 3. Hydrolases > 3.2  Glycosylases > 3.2.1  Glycosidases, i.e. enzymes that hydrolyse O- and S-glycosyl compounds > 3.2.1.28  alpha,alpha-trehalase

[Genes in model organisms]
Mycobacterium tuberculosis H37Rv: Rv2402

[Cross-references]
COG: COG3387
GO: 0004555
CAZy: GH15

[References]
Carroll JD et al. A novel trehalase from Mycobacterium smegmatis - purification, properties, requirements. FEBS J 274:1701-14 (2007) doi:10.1111/j.1742-4658.2007.05715.x
Yuasa M et al. Two trehalose-hydrolyzing enzymes from Crenarchaeon Sulfolobus acidocaldarius exhibit distinct activities and affinities toward trehalose. Appl Microbiol Biotechnol 102:4445-4455 (2018) doi:10.1007/s00253-018-8915-7
